methylamine degradation I (MetaCyc pathway; reactions matched in BKMS-react)

1. methylamine + H2O + 2 amicyanin = formaldehyde + NH3 + 2 reduced amicyanin
   enzyme: methylamine dehydrogenase (amicyanin) (EC 1.4.9.1)
   note: natural substrates
   ids: KEGG R00606; MetaCyc RXN-2841; SABIO-RK 12825; BRENDA BR49572
Gene names in square brackets are Swiss-Prot proteins with that EC number.